Organism: Xanthomonas campestris pv. campestris (strain ATCC 33913 / DSM 3586 / NCPPB 528 / LMG 568 / P 25)

Sub-pathway: L-tryptophan from chorismate
Step 2 of 5: Anthranilate phosphoribosyltransferase, gene trpD (XCC0469), UniProt Q8PD71, EC 2.4.2.18
  N-(5-phospho-beta-D-ribosyl)anthranilate + diphosphate = 5-phospho-alpha-D-ribose 1-diphosphate + anthranilate [RHEA:11768]
  Cofactors: Mg(2+)
  Function: Catalyzes the transfer of the phosphoribosyl group of 5-phosphorylribose-1-pyrophosphate (PRPP) to anthranilate to yield N-(5'-phosphoribosyl)-anthranilate (PRA).
  Evidence for the pathway: by sequence model
Step 3 of 5: N-(5'-phosphoribosyl)anthranilate isomerase, gene trpF (XCC2545), UniProt Q8P7R6, EC 5.3.1.24
  N-(5-phospho-beta-D-ribosyl)anthranilate = 1-(2-carboxyphenylamino)-1-deoxy-D-ribulose 5-phosphate [RHEA:21540]
  Evidence for the pathway: by sequence model
Step 4 of 5: Indole-3-glycerol phosphate synthase, gene trpC (XCC0470), UniProt Q8PD70, EC 4.1.1.48
  1-(2-carboxyphenylamino)-1-deoxy-D-ribulose 5-phosphate + H(+) = (1S,2R)-1-C-(indol-3-yl)glycerol 3-phosphate + CO2 + H2O [RHEA:23476]
  Evidence for the pathway: by sequence model
Step 5 of 5: Tryptophan synthase alpha chain, gene trpA (XCC2541), UniProt Q8P7S0, EC 4.2.1.20
  (1S,2R)-1-C-(indol-3-yl)glycerol 3-phosphate + L-serine = D-glyceraldehyde 3-phosphate + L-tryptophan + H2O [RHEA:10532]
  Function: The alpha subunit is responsible for the aldol cleavage of indoleglycerol phosphate to indole and glyceraldehyde 3-phosphate.
  Evidence for the pathway: by sequence model
Step 5 of 5: Tryptophan synthase beta chain, gene trpB (XCC2543), UniProt Q8P7R8, EC 4.2.1.20
  (1S,2R)-1-C-(indol-3-yl)glycerol 3-phosphate + L-serine = D-glyceraldehyde 3-phosphate + L-tryptophan + H2O [RHEA:10532]
  Cofactors: pyridoxal 5'-phosphate
  Evidence for the pathway: by sequence model

Pathway: L-tryptophan biosynthesis (amino-acid biosynthesis) in Xanthomonas campestris pv. campestris (strain ATCC 33913 / DSM 3586 / NCPPB 528 / LMG 568 / P 25).
